MNXR112945: (2E,6E)-farnesyl-diphosphate diphosphate-lyase (beta-eudesmol-forming)

Reaction: diphosphate (MNXM11) + beta-eudesmol (MNXM5072) = (2E,6E)-farnesyl diphosphate (MNXM1363833) + H2O (WATER)
Mass and charge balanced.
Compounds:
- diphosphate (MNXM11; chebi:33019), HO7P2, charge -3, SMILES [H]OP(=O)([O-])OP(=O)([O-])[O-]
- beta-eudesmol (MNXM5072; chebi:10417), C15H26O, charge 0, SMILES C=C1CCC[C@]2(C)CC[C@@H](C(C)(C)O)C[C@@H]12
- (2E,6E)-farnesyl diphosphate (MNXM1363833; chebi:175763), C15H25O7P2, charge -3, SMILES CC(C)=CCC/C(C)=C/CC/C(C)=C/COP(=O)([O-])OP(=O)([O-])[O-]
- H2O (WATER; mnx:WATER), H2O, charge 0, SMILES [H]O[H]
EC numbers: 4.2.3.68 (beta-eudesmol synthase)

The same reaction in each source database:
- KEGG R09526 ((2E,6E)-farnesyl-diphosphate diphosphate-lyase (beta-eudesmol-forming)): trans,trans-Farnesyl diphosphate + H2O <=> beta-Eudesmol + Diphosphate
- MetaCyc RXN-10636: (2E,6E)-farnesyl diphosphate + H2O => beta-eudesmol + diphosphate
- Rhea 29495: (2E,6E)-farnesyl diphosphate + H2O = beta-eudesmol + diphosphate
- ModelSEED rxn16367 ((2E,6E)-farnesyl-diphosphate diphosphate-lyase (beta-eudesmol-forming); R09526; beta-eudesmol synthase): H2O + Farnesyldiphosphate = PPi + H+ + beta-Eudesmol
